MNXR157694: Galactolipid galactosyltransferase(18:1(9Z)/16:2(9Z,12Z))

Reaction: Digalactosyl-diacylglycerol(18:1(9Z)/16:2(9Z,12Z)) + 1,2-Diacyl-sn-glycerol (1-(9Z)-octadecenoyl,2-(9Z)-hexadecenoyl, 18:1(9Z)/16:1(9Z)) = 1,2-Diacyl-3-O-galactosyl-sn-glycerol(18:1(9Z)/16:2(9Z,12Z)) + Monogalactosyldiacylglycerol (1-(9Z)-octadecenoyl,2-(9Z)-hexadecenoyl, 18:1(9Z)/16:1(9Z))
Not balanced or not checked.
Compounds:
- Digalactosyl-diacylglycerol(18:1(9Z)/16:2(9Z,12Z)) (MNXM1092841; biggM:dgdg1819Z162n4)
- 1,2-Diacyl-sn-glycerol (1-(9Z)-octadecenoyl,2-(9Z)-hexadecenoyl, 18:1(9Z)/16:1(9Z)) (MNXM147343; biggM:12dgr1819Z1619Z)
- 1,2-Diacyl-3-O-galactosyl-sn-glycerol(18:1(9Z)/16:2(9Z,12Z)) (MNXM1093374; biggM:mgdg1819Z162n4)
- Monogalactosyldiacylglycerol (1-(9Z)-octadecenoyl,2-(9Z)-hexadecenoyl, 18:1(9Z)/16:1(9Z)) (MNXM147159; biggM:mgdg1819Z1619Z)

The same reaction in each source database:
- BiGG GGGT_OLE_HDDE_6_h (Galactolipid galactosyltransferase(18:1(9Z)/16:2(9Z,12Z))): 1,2-Diacyl-sn-glycerol (1-(9Z)-octadecenoyl,2-(9Z)-hexadecenoyl, 18:1(9Z)/16:1(9Z)) + Digalactosyl-diacylglycerol(18:1(9Z)/16:2(9Z,12Z)) = Monogalactosyldiacylglycerol (1-(9Z)-octadecenoyl,2-(9Z)-hexadecenoyl, 18:1(9Z)/16:1(9Z)) + 1,2-Diacyl-3-O-galactosyl-sn-glycerol(18:1(9Z)/16:2(9Z,12Z))
